chemotaxis protein MotC
KEGG ortholog K10564
Symbol: motC

## Pathways
* Flagellar assembly (map02040)

## Functional classification
* KEGG Orthology (KO) > Brite Hierarchies > Protein families: signaling and cellular processes > Bacterial motility proteins
* Bacterial motility proteins > Flagellar system > Flagellar assembly proteins > Stator

## References
* Platzer J et al. Three genes of a motility operon and their role in flagellar rotary speed variation in Rhizobium meliloti. J Bacteriol 179:6391-9 (1997) PMID:9335288
